Hydrogen Peroxide (part 2 of 11)
Rattus norvegicus, Comparative Toxicogenomics Database, MeSH D006861

- 2-(4-morpholinyl)-8-phenyl-4H-1-benzopyran-4-one inhibits the reaction [morroniside inhibits the reaction [Hydrogen Peroxide results in increased activity of CASP3 protein]] (PMID 32954801)
- 2-(4-morpholinyl)-8-phenyl-4H-1-benzopyran-4-one inhibits the reaction [Quercetin inhibits the reaction [Hydrogen Peroxide results in increased activity of CASP3 protein]] (PMID 17045724)
- 3,4-dihydro-5-methyl-1(2H)-isoquinolinone inhibits the reaction [Hydrogen Peroxide results in increased cleavage of CASP3 protein] (PMID 16505238)
- 3,4-dihydroxyphenylethanol inhibits the reaction [Hydrogen Peroxide results in increased activity of CASP3 protein] (PMID 31332898)
- 3,5-dicaffeoylquinic acid methyl ester inhibits the reaction [Hydrogen Peroxide results in increased activity of CASP3 protein] (PMID 25451577)
- 3-aminobenzamide inhibits the reaction [Hydrogen Peroxide results in increased cleavage of CASP3 protein] (PMID 16505238)
- 3-methylquercetin inhibits the reaction [Hydrogen Peroxide results in increased activity of CASP3 protein] (PMID 19222219)
- 5-aminoisoquinolinone inhibits the reaction [Hydrogen Peroxide results in increased cleavage of CASP3 protein] (PMID 23352507)
- Acetylcysteine inhibits the reaction [Hydrogen Peroxide results in increased activity of CASP3 protein] (PMID 15683462)
- bafilomycin A1 promotes the reaction [Hydrogen Peroxide results in increased expression of CASP3 protein modified form] (PMID 24889822)
- calycopterin results in decreased susceptibility to [Hydrogen Peroxide results in increased cleavage of CASP3 protein] (PMID 22081883)
- calycopterin results in decreased susceptibility to [Hydrogen Peroxide results in increased expression of CASP3 modified form] (PMID 22081883)
- Cannabidiol inhibits the reaction [Hydrogen Peroxide results in increased expression of CASP3 mRNA] (PMID 27430346)
- CAT protein inhibits the reaction [[Rotenone results in increased abundance of Hydrogen Peroxide] which results in increased cleavage of and results in increased activity of CASP3 protein] (PMID 25304210)
- Chloroquine inhibits the reaction [3,4-dihydroxyphenylethanol inhibits the reaction [Hydrogen Peroxide results in increased activity of CASP3 protein]] (PMID 31332898)
- Dexmedetomidine inhibits the reaction [Hydrogen Peroxide results in increased cleavage of CASP3 protein] (PMID 34121490)
- Donepezil inhibits the reaction [Hydrogen Peroxide results in decreased expression of CASP3 protein] (PMID 19345205)
- Emodin inhibits the reaction [Hydrogen Peroxide results in decreased expression of and results in increased cleavage of CASP3 protein] (PMID 34971761)
- Emodin inhibits the reaction [Hydrogen Peroxide results in increased activity of CASP3 protein] (PMID 34971761)
- FOXO1 mRNA inhibits the reaction [Hydrogen Peroxide results in increased cleavage of and results in increased activity of CASP3 protein] (PMID 26354380)
- Glutathione inhibits the reaction [Hydrogen Peroxide results in increased activity of CASP3 protein] (PMID 15683462)
- hesperetin inhibits the reaction [Hydrogen Peroxide results in increased activity of CASP3 protein] (PMID 19222219)
- hongjingtian inhibits the reaction [Hydrogen Peroxide results in increased cleavage of CASP3 protein] (PMID 39109685)
- Hydrogen Peroxide results in decreased expression of and results in increased cleavage of CASP3 protein (PMID 34971761)
- Hydrogen Peroxide results in increased cleavage of and results in increased activity of CASP3 protein (PMID 10936186, 14505808, 17570061)
- Hydrogen Peroxide results in increased expression of and results in increased cleavage of CASP3 protein (PMID 39109685)
- hydroxygenkwanin inhibits the reaction [Hydrogen Peroxide results in increased cleavage of CASP3 protein] (PMID 38942164)
- Indomethacin inhibits the reaction [Hydrogen Peroxide results in increased cleavage of and results in increased activity of CASP3 protein] (PMID 17570061)
- INO 1001 inhibits the reaction [Hydrogen Peroxide results in increased cleavage of CASP3 protein] (PMID 16505238)
- Isoflurane inhibits the reaction [Hydrogen Peroxide results in increased activity of CASP3 protein] (PMID 16249675)
- isosakuranetin inhibits the reaction [Hydrogen Peroxide results in increased activity of CASP3 protein] (PMID 19222219)
- Luteolin inhibits the reaction [Hydrogen Peroxide results in increased cleavage of CASP3 protein] (PMID 27525270)
- Melatonin inhibits the reaction [Hydrogen Peroxide results in increased activity of CASP3 protein] (PMID 15683462)
- methyllycaconitine inhibits the reaction [Tropisetron inhibits the reaction [Hydrogen Peroxide results in increased expression of CASP3 protein]] (PMID 26286524)
- Methylprednisolone inhibits the reaction [Hydrogen Peroxide results in increased cleavage of and results in increased activity of CASP3 protein] (PMID 17570061)
- MIR134 inhibits the reaction [Dexmedetomidine inhibits the reaction [Hydrogen Peroxide results in increased cleavage of CASP3 protein]] (PMID 34121490)
- [mitoquinol co-treated with mitoquinone] inhibits the reaction [Hydrogen Peroxide results in increased activity of CASP3 protein] (PMID 15799720)
- morroniside inhibits the reaction [Hydrogen Peroxide results in increased activity of CASP3 protein] (PMID 32954801)
- NFE2L2 protein promotes the reaction [SIRT6 protein inhibits the reaction [Hydrogen Peroxide results in increased activity of CASP3 protein]] (PMID 30660577)
- Niacinamide inhibits the reaction [Hydrogen Peroxide results in increased cleavage of CASP3 protein] (PMID 16505238)
- notoginsenoside R1 inhibits the reaction [Hydrogen Peroxide results in increased activity of CASP3 protein] (PMID 24437944)
- N-(oxo-5,6-dihydrophenanthridin-2-yl)-N,N-dimethylacetamide hydrochloride inhibits the reaction [Hydrogen Peroxide results in increased cleavage of CASP3 protein] (PMID 16505238)
- PBK protein inhibits the reaction [Hydrogen Peroxide results in increased activity of CASP3 protein] (PMID 25065601)
- PLD2 protein inhibits the reaction [Hydrogen Peroxide results in increased cleavage of and results in increased activity of CASP3 protein] (PMID 10936186)
- Pramipexole inhibits the reaction [Hydrogen Peroxide results in increased activity of CASP3 protein] (PMID 16362428)
- Propofol inhibits the reaction [Hydrogen Peroxide results in increased activity of CASP3 protein] (PMID 17640472)
- [Quercetin co-treated with Hydrogen Peroxide] results in increased cleavage of CASP3 protein (PMID 27525270)
- Quercetin inhibits the reaction [Hydrogen Peroxide results in increased activity of CASP3 protein] (PMID 16647178, 17045724)
- Quercetin inhibits the reaction [Hydrogen Peroxide results in increased cleavage of and results in increased activity of CASP3 protein] (PMID 14505808)
- RAB7A protein inhibits the reaction [Hydrogen Peroxide results in increased expression of CASP3 protein modified form] (PMID 24889822)
- RAB7A protein promotes the reaction [Resveratrol inhibits the reaction [Hydrogen Peroxide results in increased expression of CASP3 protein modified form]] (PMID 24889822)
- Resveratrol inhibits the reaction [Hydrogen Peroxide results in increased expression of CASP3 protein modified form] (PMID 24889822)
- rhodioloside inhibits the reaction [Hydrogen Peroxide results in increased expression of and results in increased cleavage of CASP3 protein] (PMID 39109685)
- [Rotenone results in increased abundance of Hydrogen Peroxide] which results in increased cleavage of and results in increased activity of CASP3 protein (PMID 25304210)
- Sirolimus inhibits the reaction [morroniside inhibits the reaction [Hydrogen Peroxide results in increased activity of CASP3 protein]] (PMID 32954801)
- SIRT1 protein promotes the reaction [Resveratrol inhibits the reaction [Hydrogen Peroxide results in increased expression of CASP3 protein modified form]] (PMID 24889822)
- SIRT6 protein inhibits the reaction [Hydrogen Peroxide results in increased activity of CASP3 protein] (PMID 30660577)
- sirtinol inhibits the reaction [Resveratrol inhibits the reaction [Hydrogen Peroxide results in increased expression of CASP3 protein modified form]] (PMID 24889822)
- sirtinol promotes the reaction [Hydrogen Peroxide results in increased expression of CASP3 protein modified form] (PMID 24889822)
- sodium arsenite inhibits the reaction [Hydrogen Peroxide results in increased activity of CASP3 protein] (PMID 12472888)
- Tacrolimus inhibits the reaction [Hydrogen Peroxide results in increased activity of CASP3 protein] (PMID 12642403)
- Tropisetron inhibits the reaction [Hydrogen Peroxide results in increased expression of CASP3 protein] (PMID 26286524)
- U 0126 inhibits the reaction [rhodioloside inhibits the reaction [Hydrogen Peroxide results in increased expression of CASP3 protein]] (PMID 39109685)
- Isoflurane inhibits the reaction [Hydrogen Peroxide results in increased activity of CASP7 protein] (PMID 16249675)
- 1,2-bis(2-aminophenoxy)ethane N,N,N',N'-tetraacetic acid acetoxymethyl ester inhibits the reaction [Hydrogen Peroxide results in increased activity of CASP8 protein] (PMID 15799720)
- Cholesterol promotes the reaction [Hydrogen Peroxide results in increased expression of CASP8 protein] (PMID 20946910)
- Hydrogen Peroxide promotes the reaction [Cholesterol results in increased expression of CASP8 protein] (PMID 20946910)
- Luteolin inhibits the reaction [Hydrogen Peroxide results in increased expression of CASP8 protein] (PMID 27525270)
- [mitoquinol co-treated with mitoquinone] inhibits the reaction [Hydrogen Peroxide results in increased activity of CASP8 protein] (PMID 15799720)
- Quercetin inhibits the reaction [Hydrogen Peroxide results in increased activity of CASP8 protein] (PMID 16647178)
- Quercetin inhibits the reaction [Hydrogen Peroxide results in increased expression of CASP8 protein] (PMID 27525270)
- 3,4-dihydro-5-methyl-1(2H)-isoquinolinone inhibits the reaction [Hydrogen Peroxide results in increased cleavage of CASP9 protein] (PMID 16505238)
- 3-aminobenzamide inhibits the reaction [Hydrogen Peroxide results in increased cleavage of CASP9 protein] (PMID 16505238)
- INO 1001 inhibits the reaction [Hydrogen Peroxide results in increased cleavage of CASP9 protein] (PMID 16505238)
- Niacinamide inhibits the reaction [Hydrogen Peroxide results in increased cleavage of CASP9 protein] (PMID 16505238)
- N-(oxo-5,6-dihydrophenanthridin-2-yl)-N,N-dimethylacetamide hydrochloride inhibits the reaction [Hydrogen Peroxide results in increased cleavage of CASP9 protein] (PMID 16505238)
- Quercetin inhibits the reaction [Hydrogen Peroxide results in increased activity of CASP9 protein] (PMID 14505808, 16647178)
- 3,5-dicaffeoylquinic acid methyl ester inhibits the reaction [Hydrogen Peroxide results in increased activity of CAT protein] (PMID 25451577)
- 3-methylquercetin inhibits the reaction [Hydrogen Peroxide results in decreased activity of CAT protein] (PMID 19222219)
- 5-aminoisoquinolinone inhibits the reaction [Hydrogen Peroxide results in decreased expression of CAT protein] (PMID 23352507)
- [Cadmium Chloride results in decreased activity of CAT protein] which results in increased abundance of Hydrogen Peroxide (PMID 12204541)
- calycopterin results in decreased susceptibility to [Hydrogen Peroxide results in decreased activity of CAT protein] (PMID 22081883)
- CAT protein inhibits the reaction [Hydrogen Peroxide results in decreased expression of CKM mRNA] (PMID 9689591)
- CAT protein inhibits the reaction [Hydrogen Peroxide results in decreased expression of EDN1 protein] (PMID 9357851)
- CAT protein inhibits the reaction [[Rotenone results in increased abundance of Hydrogen Peroxide] inhibits the reaction [MTOR protein results in increased phosphorylation of EIF4EBP1 protein]] (PMID 25304210)
- CAT protein inhibits the reaction [[Rotenone results in increased abundance of Hydrogen Peroxide] inhibits the reaction [MTOR protein results in increased phosphorylation of RPS6KB1 protein]] (PMID 25304210)
- CAT protein inhibits the reaction [[Rotenone results in increased abundance of Hydrogen Peroxide] which results in increased cleavage of PARP1 protein] (PMID 25304210)
- CAT protein results in decreased activity of Hydrogen Peroxide (PMID 18005207)
- cordycepin inhibits the reaction [Hydrogen Peroxide results in decreased expression of CAT mRNA] (PMID 35196519)
- cordycepin inhibits the reaction [Hydrogen Peroxide results in decreased expression of CAT protein] (PMID 35196519)
- cyclopamine inhibits the reaction [hyperoside inhibits the reaction [Hydrogen Peroxide results in decreased activity of CAT protein]] (PMID 31326407)
- hesperetin inhibits the reaction [Hydrogen Peroxide results in decreased activity of CAT protein] (PMID 19222219)
- hyperoside inhibits the reaction [Hydrogen Peroxide results in decreased activity of CAT protein] (PMID 31326407)
- isosakuranetin inhibits the reaction [Hydrogen Peroxide results in decreased activity of CAT protein] (PMID 19222219)
- morroniside inhibits the reaction [Hydrogen Peroxide results in decreased activity of CAT protein] (PMID 32954801)
- Resveratrol inhibits the reaction [Hydrogen Peroxide results in decreased activity of CAT protein] (PMID 22633977, 23691207)
- Tropisetron inhibits the reaction [Hydrogen Peroxide results in increased activity of CAT protein] (PMID 26286524)
- [Vitamin A results in decreased activity of CAT protein] which results in increased abundance of Hydrogen Peroxide (PMID 17673185)
- Hyaluronic Acid analog inhibits the reaction [Hydrogen Peroxide results in decreased expression of CCT2 protein] (PMID 23178681)
- Hyaluronic Acid analog inhibits the reaction [Hydrogen Peroxide results in decreased expression of CCT4 protein] (PMID 23178681)
- Hyaluronic Acid analog inhibits the reaction [Hydrogen Peroxide results in decreased expression of CCT5 protein] (PMID 23178681)
- epigallocatechin gallate inhibits the reaction [Hydrogen Peroxide results in decreased activity of CES1 protein] (PMID 37353134)
- gallocatechol inhibits the reaction [Hydrogen Peroxide results in decreased activity of CES1 protein] (PMID 37353134)
- Hyaluronic Acid analog inhibits the reaction [Hydrogen Peroxide results in decreased expression of CFL1 protein] (PMID 23178681)
- 1,3-dimethylthiourea inhibits the reaction [Hydrogen Peroxide results in decreased expression of CKM mRNA] (PMID 9689591)
- Acetylcysteine inhibits the reaction [Hydrogen Peroxide results in decreased expression of CKM mRNA] (PMID 9689591)
- tetramethylpyrazine inhibits the reaction [Hydrogen Peroxide results in increased expression of COL1A1 mRNA] (PMID 23022513)
- Hyaluronic Acid analog inhibits the reaction [Hydrogen Peroxide results in decreased expression of COPS4 protein] (PMID 23178681)
- [Hyaluronic Acid analog co-treated with Hydrogen Peroxide] affects the expression of COQ7 protein (PMID 23178681)
- Acetylcysteine inhibits the reaction [Hydrogen Peroxide results in decreased expression of COX1 mRNA] (PMID 30104959)
- trilobatin inhibits the reaction [Hydrogen Peroxide results in decreased expression of COX1 mRNA] (PMID 30104959)
- Hyaluronic Acid analog inhibits the reaction [Hydrogen Peroxide results in decreased expression of CPOX protein] (PMID 23178681)
- Acetylcysteine inhibits the reaction [Hydrogen Peroxide results in increased expression of CREM mRNA] (PMID 25381014)
- Hydrogen Peroxide promotes the reaction [CRK protein binds to PTK2B protein] (PMID 16187300)
- tyrphostin B44 inhibits the reaction [Hydrogen Peroxide results in increased phosphorylation of CRK protein] (PMID 16187300)
- [Hyaluronic Acid analog co-treated with Hydrogen Peroxide] results in decreased expression of CTH protein (PMID 23178681)
- pirinixic acid inhibits the reaction [Hydrogen Peroxide results in decreased expression of CTNNB1 protein] (PMID 16204253)
- pirinixic acid inhibits the reaction [Hydrogen Peroxide results in decreased stability of CTNNB1 protein] (PMID 16204253)
- CX3CL1 inhibits the reaction [Vehicle Emissions results in increased abundance of Hydrogen Peroxide] (PMID 21561831)
- [Asbestos, Crocidolite results in increased abundance of Hydrogen Peroxide] which results in increased expression of CXCL2 mRNA (PMID 11764986)
- [Quartz results in increased abundance of Hydrogen Peroxide] which results in increased expression of CXCL2 mRNA (PMID 11764986)
- 4-chlorobenzyltetrahydroberberine inhibits the reaction [Hydrogen Peroxide results in increased expression of CYBA mRNA] (PMID 23270704)
- 4-chlorobenzyltetrahydroberberine inhibits the reaction [Hydrogen Peroxide results in increased expression of CYBA protein] (PMID 23270704)
- acetovanillone inhibits the reaction [Hydrogen Peroxide results in increased expression of CYBA mRNA] (PMID 23270704)
- acetovanillone inhibits the reaction [Hydrogen Peroxide results in increased expression of CYBA protein] (PMID 23270704)
- 4-chlorobenzyltetrahydroberberine inhibits the reaction [Hydrogen Peroxide results in increased expression of CYBB mRNA] (PMID 23270704)
- 4-chlorobenzyltetrahydroberberine inhibits the reaction [Hydrogen Peroxide results in increased expression of CYBB protein] (PMID 23270704)
- acetovanillone inhibits the reaction [Hydrogen Peroxide results in increased expression of CYBB mRNA] (PMID 23270704)
- acetovanillone inhibits the reaction [Hydrogen Peroxide results in increased expression of CYBB protein] (PMID 23270704)
- CYGB protein results in increased metabolism of Hydrogen Peroxide (PMID 11320098)
- Hydrogen Peroxide inhibits the reaction [Tetrachlorodibenzodioxin results in increased expression of CYP1A1 mRNA] (PMID 9756946)
- Hydrogen Peroxide inhibits the reaction [Phenobarbital results in increased expression of CYP2B1 mRNA] (PMID 11353799)
- Acetylcysteine inhibits the reaction [Hydrogen Peroxide results in decreased expression of CYTB mRNA] (PMID 30104959)
- trilobatin inhibits the reaction [Hydrogen Peroxide results in decreased expression of CYTB mRNA] (PMID 30104959)
- tetrakis(N-methyl-4-pyridiniumyl)porphine manganese(III) complex inhibits the reaction [Hydrogen Peroxide results in increased expression of DDIT3 protein] (PMID 22934841)
- Quercetin inhibits the reaction [Hydrogen Peroxide results in increased degradation of DFFA protein] (PMID 14505808)
- Butylated Hydroxytoluene inhibits the reaction [Hydrogen Peroxide results in increased secretion of DIABLO protein] (PMID 14987999)
- Acetylcysteine inhibits the reaction [Hydrogen Peroxide inhibits the reaction [8-Bromo Cyclic Adenosine Monophosphate results in increased activity of DIO2 protein]] (PMID 18420745)
- Hydrogen Peroxide inhibits the reaction [8-Bromo Cyclic Adenosine Monophosphate results in increased activity of DIO2 protein] (PMID 18420745)
- Hydrogen Peroxide inhibits the reaction [Colforsin results in increased activity of DIO2 protein] (PMID 18420745)
- Hydrogen Peroxide inhibits the reaction [Colforsin results in increased expression of DIO2 mRNA] (PMID 18420745)
- SB 203580 inhibits the reaction [Hydrogen Peroxide results in increased expression of DIO2 mRNA] (PMID 18420745)
- Sodium Selenite inhibits the reaction [Hydrogen Peroxide inhibits the reaction [8-Bromo Cyclic Adenosine Monophosphate results in increased activity of DIO2 protein]] (PMID 18420745)
- Sodium Selenite inhibits the reaction [Hydrogen Peroxide inhibits the reaction [Colforsin results in increased activity of DIO2 protein]] (PMID 18420745)
- U 0126 inhibits the reaction [Hydrogen Peroxide inhibits the reaction [Colforsin results in increased activity of DIO2 protein]] (PMID 18420745)
- U 0126 inhibits the reaction [Hydrogen Peroxide inhibits the reaction [Colforsin results in increased expression of DIO2 mRNA]] (PMID 18420745)
- U 0126 inhibits the reaction [Hydrogen Peroxide results in increased expression of DIO2 mRNA] (PMID 18420745)
- Acetylcysteine inhibits the reaction [[Hydrogen Peroxide co-treated with Sodium Selenite] promotes the reaction [8-Bromo Cyclic Adenosine Monophosphate results in increased activity of DIO3 protein]] (PMID 18420745)
- Acetylcysteine inhibits the reaction [Hydrogen Peroxide promotes the reaction [8-Bromo Cyclic Adenosine Monophosphate results in increased activity of DIO3 protein]] (PMID 18420745)
- Colforsin promotes the reaction [Hydrogen Peroxide results in increased expression of DIO3 mRNA] (PMID 18420745)
- Cycloheximide inhibits the reaction [Hydrogen Peroxide results in increased activity of DIO3 protein] (PMID 18420745)
- Dactinomycin inhibits the reaction [Hydrogen Peroxide results in increased activity of DIO3 protein] (PMID 18420745)
- Hydrogen Peroxide promotes the reaction [8-Bromo Cyclic Adenosine Monophosphate results in increased activity of DIO3 protein] (PMID 18420745)
- Hydrogen Peroxide promotes the reaction [Tetradecanoylphorbol Acetate results in increased activity of DIO3 protein] (PMID 18420745)
- Hydrogen Peroxide promotes the reaction [Thyroxine results in increased activity of DIO3 protein] (PMID 18420745)
- SB 203580 inhibits the reaction [Hydrogen Peroxide results in increased activity of DIO3 protein] (PMID 18420745)
- SB 203580 inhibits the reaction [Hydrogen Peroxide results in increased expression of DIO3 mRNA] (PMID 18420745)
- Sodium Selenite inhibits the reaction [Hydrogen Peroxide results in increased activity of DIO3 protein] (PMID 18420745)
- U 0126 inhibits the reaction [Hydrogen Peroxide results in increased activity of DIO3 protein] (PMID 18420745)
- U 0126 inhibits the reaction [Hydrogen Peroxide results in increased expression of DIO3 mRNA] (PMID 18420745)
- Hydrogen Peroxide promotes the reaction [DLD protein results in increased abundance of Oxygen] (PMID 1454754)
- DNMT1 protein results in decreased susceptibility to Hydrogen Peroxide (PMID 18314485)
- Hyaluronic Acid analog inhibits the reaction [Hydrogen Peroxide results in decreased expression of DSTN protein] (PMID 23178681)
- Hyaluronic Acid analog inhibits the reaction [Hydrogen Peroxide results in increased expression of ECI2 protein] (PMID 23178681)
- Hyaluronic Acid analog inhibits the reaction [Hydrogen Peroxide results in decreased expression of EEF1G protein] (PMID 23178681)
- Hyaluronic Acid analog inhibits the reaction [Hydrogen Peroxide results in decreased expression of EEF2 protein] (PMID 23178681)
- Acetylcysteine inhibits the reaction [Hydrogen Peroxide results in increased phosphorylation of EIF2S1 protein] (PMID 16324875)
- [Rotenone results in increased abundance of Hydrogen Peroxide] inhibits the reaction [MTOR protein results in increased phosphorylation of EIF4EBP1 protein] (PMID 25304210)
- [Hydrogen Peroxide co-treated with 2-thiomalic acid] affects the localization of ENDOG protein (PMID 16407272)
- benzoylcarbonyl-aspartyl-glutamyl-valyl-aspartyl-fluoromethyl ketone inhibits the reaction [[Hydrogen Peroxide co-treated with Cholesterol] results in decreased expression of and affects the localization of EPB41 protein] (PMID 20946910)
- benzoylcarbonyl-aspartyl-glutamyl-valyl-aspartyl-fluoromethyl ketone inhibits the reaction [[Hydrogen Peroxide co-treated with Cholesterol] results in increased degradation of EPB41 protein] (PMID 20946910)
- [Hydrogen Peroxide co-treated with Cholesterol] results in decreased expression of and affects the localization of EPB41 protein (PMID 20946910)
- [Hydrogen Peroxide co-treated with Cholesterol] results in increased degradation of EPB41 protein (PMID 20946910)
- Vitamin A inhibits the reaction [Hydrogen Peroxide results in decreased expression of EPO protein] (PMID 9927288)
- Hyaluronic Acid analog inhibits the reaction [Hydrogen Peroxide results in decreased expression of ESD protein] (PMID 23178681)
- Acetylcysteine inhibits the reaction [Hydrogen Peroxide results in decreased expression of ESRRA protein] (PMID 30104959)
- trilobatin inhibits the reaction [Hydrogen Peroxide results in decreased expression of ESRRA protein] (PMID 30104959)
- Hyaluronic Acid analog inhibits the reaction [Hydrogen Peroxide results in decreased expression of EZR protein] (PMID 23178681)
- Cholesterol promotes the reaction [Hydrogen Peroxide results in increased expression of FADD protein] (PMID 20946910)
- hongjingtian inhibits the reaction [Hydrogen Peroxide results in increased expression of FADD protein] (PMID 39109685)
- Hydrogen Peroxide promotes the reaction [Cholesterol results in increased expression of FADD protein] (PMID 20946910)
- rhodioloside inhibits the reaction [Hydrogen Peroxide results in increased expression of FADD protein] (PMID 39109685)
- [mitoquinol co-treated with mitoquinone] inhibits the reaction [Hydrogen Peroxide results in increased expression of FASL protein] (PMID 15799720)
- 1,2-bis(2-aminophenoxy)ethane N,N,N',N'-tetraacetic acid acetoxymethyl ester inhibits the reaction [Hydrogen Peroxide results in increased expression of FASLG protein] (PMID 15799720)
- [hongjingtian co-treated with Hydrogen Peroxide] results in decreased expression of FASLG protein (PMID 39109685)
- [3,4-dihydroxyphenylethanol co-treated with Hydrogen Peroxide] results in increased expression of FGF1 mRNA (PMID 31332898)
- 3,4-dihydroxyphenylethanol inhibits the reaction [Hydrogen Peroxide results in decreased expression of FGF1 mRNA] (PMID 31332898)
- Chloroquine inhibits the reaction [3,4-dihydroxyphenylethanol inhibits the reaction [Hydrogen Peroxide results in decreased expression of FGF1 mRNA]] (PMID 31332898)
- [Sirolimus co-treated with Hydrogen Peroxide] results in increased expression of FGF1 mRNA (PMID 31332898)
- Hyaluronic Acid analog inhibits the reaction [Hydrogen Peroxide results in increased expression of FGG protein] (PMID 23178681)
- Hyaluronic Acid analog inhibits the reaction [Hydrogen Peroxide results in decreased expression of FKBP4 protein] (PMID 23178681)
- Hydrogen Peroxide results in decreased expression of and results in decreased secretion of FN1 protein (PMID 19524604)
- tetramethylpyrazine inhibits the reaction [Hydrogen Peroxide results in increased expression of FN1 mRNA] (PMID 23022513)
- 2-(2-amino-3-methoxyphenyl)-4H-1-benzopyran-4-one inhibits the reaction [Hydrogen Peroxide results in increased expression of FOS protein] (PMID 10972672)
- benzyloxycarbonylleucyl-leucyl-leucine aldehyde promotes the reaction [Hydrogen Peroxide results in increased expression of FOS protein] (PMID 15136564)
- Cycloheximide inhibits the reaction [Hydrogen Peroxide results in increased expression of FOS protein] (PMID 15136564)
- Decitabine inhibits the reaction [FOS protein results in decreased susceptibility to Hydrogen Peroxide] (PMID 18314485)
- Okadaic Acid promotes the reaction [Hydrogen Peroxide results in increased expression of FOS protein] (PMID 15136564)
- bafilomycin A1 inhibits the reaction [Resveratrol inhibits the reaction [Hydrogen Peroxide results in increased acetylation of FOXO1 protein]] (PMID 24889822)
- FOXO1 mRNA inhibits the reaction [Hydrogen Peroxide results in increased cleavage of PARP1 protein] (PMID 26354380)
- Resveratrol inhibits the reaction [Hydrogen Peroxide results in increased acetylation of FOXO1 protein] (PMID 24889822)
- SIRT1 protein promotes the reaction [Resveratrol inhibits the reaction [Hydrogen Peroxide results in increased acetylation of FOXO1 protein]] (PMID 24889822)
- sirtinol inhibits the reaction [Resveratrol inhibits the reaction [Hydrogen Peroxide results in increased acetylation of FOXO1 protein]] (PMID 24889822)
- sirtinol promotes the reaction [Hydrogen Peroxide results in increased acetylation of FOXO1 protein] (PMID 24889822)
